Possible Homo sapiens genes, matched automatically to the figure's text: TLR2, TLR3, TLR9, TLR7, CGAS, STAT1, MAVS, MYD88, MX1, IRF3, IRF7, RNASEL, RNASE1, TF

Caption: Multiple PRRs can detect the presence viral PAMPs including nucleic acids and glycoproteins. TLR2, located on the cell surface, can detect viral glycoproteins, while cytosolic RNA detection is mediated by RIG-I and MDA5, and endosomal RNA detection is mediated by TLR3 and TLR7. TLR9, also located in endosomes, and cGAS, IFI16 and DAI, located in the cytoplasm, can mediate DNA detection.These PRRs then signal through distinct adaptor molecules. Toll-like receptors signal through MyD88 except TLR3 which signals through TRIFF. Cytosolic DNA sensors predominately signal through STING while cytosolic RNA sensors signal through MAVS. These adaptor proteins then mediate phosphorylation of the transcription factors IRF3, IRF7 and NFκB, leading to Type I IFN production, which is then secreted. IFN can act in an autocrine manner or through paracrine signaling to uninfected cells. Engagement of the IFN receptor leads to JAK phosphorylation of the transcription factor STAT1 and upon nuclear localization, results in the production of IFN stimulated genes (ISGs) which establish the antiviral state of the cell. Among these ISGs include PKR which can halt translation, Mx1 which can degrade incoming capsids, and Oas/RNaseL which can mediate RNA degradation. HSV-1 can counteract this pathway at multiple stages and details of the major genes involved can be found in .
Paper: Neurons versus herpes simplex virus: the innate immune interactions that contribute to a host–pathogen standoff. Pamela C Rosato, et al. Future Virol. 2015 Jun;10(6):699-714. PMC4508759, F1
Pathway figure: Neurons versus herpes simplex virus: the innate immune interactions that contribute to a host–pathogen standoff
